Organism: Pseudomonas aeruginosa PAO1
Source: PAMDB

## Proteins
Alkyl hydroperoxide reductase subunit C (ahpC, PA0139); aminopeptidase N (pepN, PA3083); Cytosol aminopeptidase (pepA, PA3831); GSH-dependent disulfide bond oxidoreductase (yfcG, PA1033); Gamma-glutamyltranspeptidase (ggt, PA1338); Glucose-6-phosphate 1-dehydrogenase (zwf, PA3183); Glutamate--cysteine ligase (gshA, PA5203); Glutamate/aspartate periplasmic-binding protein (gltI, PA1342); Glutamate/aspartate transport ATP-binding protein gltL (gltL, PA1339); Glutamate/aspartate transport system permease protein gltJ (gltJ, PA1341); Glutamate/aspartate transport system permease protein gltK (gltK, PA1340); Glutathione reductase (gor, PA2025); Glutathione synthetase (gshB, PA0407); Isocitrate dehydrogenase [NADP] (icd, PA2623); Ornithine decarboxylase, constitutive (speC, PA4519); Proton glutamate symport protein (gltP, PA5479); Putative peroxiredoxin bcp (bcp, PA1008); Ribonucleoside-diphosphate reductase 1 subunit alpha (nrdA, PA1156); Ribonucleoside-diphosphate reductase 1 subunit beta (nrdB, PA1155); Sodium/glutamate symport carrier protein (gltS, PA3176); Spermidine synthase (speE, PA1687)

## Metabolites
(1R)-Glutathionyl-(2R)-hydroxy-1,2-dihydronaphthalene; (1R)-Hydroxy-(2R)-glutathionyl-1,2-dihydronaphthalene; (1R,2S)-Naphthalene 1,2-oxide; (1S)-Hydroxy-(2S)-glutathionyl-1,2-dihydronaphthalene; 2,3-Dihydro-2-S-glutathionyl-3-hydroxy bromobenzene; 5'-Methylthioadenosine; 6-Phosphogluconic acid; 6-Phosphonoglucono-D-lactone; ADP; Acetyl-CoA; Adenosine triphosphate; Aminopropylcadaverine; Bromobenzene-2,3-oxide; Cadaverine; Carbon dioxide; Cysteinylglycine; D-Ribulose 5-phosphate; Ethylenediamine; Glucose 6-phosphate; Glutathione; Glutathione disulfide; Glycine; Halide; Hydrogen ion; Hydrogen peroxide; Isocitric acid; L-Cysteine; L-Glutamate; L-Ornithine; NADP; NADPH; Ornithine; Oxalosuccinic acid; Phosphate; Putrescine; S-Adenosylmethioninamine; Sodium; Spermidine; Spermine; Thioredoxin; Water; alpha-Ketoglutarate; gamma-Glutamylcysteine

Pathway: Glutathione metabolism (PW000833, pae00480)